Relations of Homo sapiens MRPL32 in Comparative Toxicogenomics Database, through Pathway Commons

MRPL32 is affected by 2-methylcholine [PMID 21179406]; N(alpha)-methyl-L-tryptophan [PMID 31054353]; Resveratrol [PMID 23557933]; atrazine [PMID 22378314]; bisphenol A [PMID 25181051, 29275510, 30816183, 32528016, 33221593, 33376534]; butan-1-ol [PMID 29432896]; cyclosporin A [PMID 25562108]; disodium selenite [PMID 18175754]; hydrogen peroxide [PMID 20044591]; isobutanol [PMID 29432896]; ketoconazole [PMID 36621641]; lipopolysaccharide [PMID 31059760]; paracetamol [PMID 25704631, 31059760]; ribonucleotide; temozolomide [PMID 31758290].